Complex: FTS-Hook-FHIP cargo adaptor complex, FHIP2B-HOOK1/2/3 variant
Organism: Homo sapiens
Complex Portal accession: CPX-2359
Also called: FHF complex; Fused toes homolog-Hook-FHIP complex

Adaptor complex required for dynein-dynactin-dependent retrograde intracellular transport, the formation of distinct cargo adaptor complex variants enable dynein to be linked to different cellular cargoes.

Gene Ontology: microtubule binding (GO:0008017); FHF complex (GO:0070695); dynein complex binding (GO:0070840); protein transport along microtubule (GO:0098840)

Components:
HOOK3 (Protein Hook homolog 3, UniProt Q86VS8)
FHIP1B (FHF complex subunit HOOK-interacting protein 1B, UniProt Q8N612)
HOOK2 (Protein Hook homolog 2, UniProt Q96ED9)
AKTIP (AKT-interacting protein, UniProt Q9H8T0)
HOOK1 (Protein Hook homolog 1, UniProt Q9UJC3)

Evidence: biological system reconstruction evidence based on inference from background scientific knowledge used in manual assertion (ECO:0005547)
References: PMID 34882091, PMID 32073997